Automatic matches of the figure's words to Homo sapiens gene names (unchecked): ATF6, XBP1, EIF2A, ATF4
Automatic matches of the figure's words to Mus musculus gene names (unchecked): Atf6, Xbp1, Eif2a, Atf4, Hif1a

Caption: Model illustrating the relationship between hypoxia, ER stress, and activation of the unfolded protein response. Severe hypoxic stress perturbs and reduces O2-dependent protein folding capacity, resulting in the accumulation and aggregation of misfolded proteins in the ER lumen. Hypoxia increases intracellular ROS production and ROS stimulate multiple biological responses during O2 deprivation. Unfolded proteins and hypoxic ROS trigger ER stress which leads to HIF-α-independent activation of the UPR. The UPR is initiated by the stress-sensing ER transmembrane proteins PERK, IRE1, and ATF6. The chaperone GRP78 is normally bound to these ER stress sensors and keeps them inactive, but dissociates from them under ER stress conditions. This dissociation leads to the activation of the three UPR pathways. GRP78 dissociation allows PERK to homodimerize, which facilitates autotransphosphorylation and kinase domain activation. Activated PERK phosphorylates eIF2α which decreases general translation while increasing the preferential translation of specific proteins, such as the transcription factor ATF4. ATF4 triggers the activation of a gene expression program referred to as the integrated stress response. ATF4 induces the expression of GADD34, which acts as a negative regulator of the PERK pathway by dephosphorylating eIF2α. The integrated stress response promotes energy and redox homeostasis and is an important prosurvival mechanism under moderate hypoxia. IRE1 homodimerization, followed by autotransphosphorylation, triggers its RNase activity. IRE1-mediated splicing of full-length XBP1 mRNA generates XBP1s, which encodes an active transcription factor. ER stress leads to the translocation of ATF6 to the Golgi, where it is cleaved by regulated intramembrane proteolysis to produce the active transcription factor. Modified from Faust and Kovacs ().
Paper: Hypoxia signaling pathways: modulators of oxygen-related organelles. Miriam J. Schönenberger, et al. Front Cell Dev Biol. 2015;3:42. PMC4508581, F4
Pathway figure: Model illustrating the relationship between hypoxia, ER stress, and activation of the unfolded protein response
